MNXR205157: reaction in the MetaNetX namespace

Reaction: 1-Acylglycerol-3P-Ld-Ps-Pool + ADP = 1-Acylglycerol-Ld-Ps-Pool + ATP
Not balanced or not checked.
Compounds:
- 1-Acylglycerol-3P-Ld-Ps-Pool (MNXM1563659; vmhM:HC02040), C4H8O7P*, charge 0, SMILES [*]C(=O)OC[C@@H](O)COP(=O)(O)O
- ADP (MNXM40333; chebi:456216), C10H12N5O10P2, charge -3, SMILES NC1=NC=NC2=C1N=CN2[C@@H]1O[C@H](COP(=O)([O-])OP(=O)([O-])[O-])[C@@H](O)[C@H]1O
- 1-Acylglycerol-Ld-Ps-Pool (MNXM1563683; vmhM:HC02074), C4H7O4*, charge 0, SMILES [*]C(=O)OCC(O)CO
- ATP (MNXM3; chebi:30616), C10H12N5O13P3, charge -4, SMILES NC1=NC=NC2=C1N=CN2[C@@H]1O[C@H](COP(=O)([O-])OP(=O)([O-])OP(=O)([O-])[O-])[C@@H](O)[C@H]1O

The same reaction in each source database:
- VMH HMR_0676: ATP + 1-Acylglycerol-Ld-Ps-Pool => h + ADP + 1-Acylglycerol-3P-Ld-Ps-Pool
